Kinetic measurements of one enzymatic reaction
Spinacia oleracea: dihydroxy-acid dehydratase (EC 4.2.1.9). Source: Conversion of aldonic acids to their corresponding 2-keto-3-deoxy-analogs by the non-carbohydrate enzyme dihydroxy acid dehydratase (DHAD) (PMID 7648198).
  - forward direction; tissue leaf; Km(D-Erythronic acid) 0.00175 M, concentration(D-Erythronic acid) 0.0001 to 0.01 M

Reaction: D-Erythronic acid <-> H2O + 4-Hydroxy-2-oxobutanoic acid (SABIO-RK)
MetaNetX Reaction: MNXR141643